Pathway figure: Supernatant transfer assay
Paper: Engagement of β-arrestin by transactivated insulin-like growth factor receptor is needed for V2 vasopressin receptor-stimulated ERK1/2 activation. Geneviève Oligny-Longpré, et al. Proc Natl Acad Sci U S A. 2012 Apr 24;109(17):E1028-E1037. PMC3340024, F1
Candidate Homo sapiens genes, from OCR of the figure and alias matching: PRKAR2A, PRKAR1A, PRKACA, PRKAR1B, PRKACG, PRKACB, ADCY6, ADCY4, ADCY1, ADCY10, ADCY5, ADCY9, ADCY8, ADCY7, PRKAR2B, ADCY3, ADCY2

Caption: (A) Supernatant transfer assay. The supernatant transfer assay used to dissect the molecular events upstream and downstream of IGFR transactivation. V2R-null acceptor cells were stimulated with the transferred supernatant of AVP-stimulated, V2R-expressing donor cells that were or were not pretreated with inhibitors, dominant negative mutants, or siRNAs. (B) V2R-regulated signaling. V2R-regulated β-arrestin–dependent activities where AVP binding to V2R elicits the engagement of distinct β-arrestin (βarr) pools involved in opposed signaling events. AVP stimulation of V2R induces the Src-dependent metalloproteinase-mediated (MP) shedding of an IGFR transactivating factor, promoting β-arrestin recruitment to IGFR and the ensuing ERK1/2 activity. However, recruitment of β-arrestins to the activated V2R leads to signal arrest through desensitization of the Gs-adenylate cyclase (AC) –PKA signaling pathway.
